Candidate Homo sapiens genes, from OCR of the figure and alias matching: SMO, SUFU, KIF7, GLI3

Caption: The outlines of Hh signaling(A) In Drosophila, Ptc keeps Smo inactive, partly by promoting its internalization and degradation. Full-length Ci is sequestered in the cytoplasm in a complex with Cos2, Fu and Sufu, whereas Ci repressor (CiR) inhibits target gene expression in the nucleus. Hh blocks Ptc function, allowing the phosphorylation and dimerization/oligomerization of Smo, leading to Ci activation (CiA) and target gene expression. MT: microtubule;(B) In vertebrates, Ptch1 in the primary cilia prevents Smo ciliary localization and activation. Gli3 enters the cilia with Sufu and Kif7 and is processed into Gli3R. Shh binds Ptch1, leading to Smo ciliary translocation, phosphorylation, dimerization/oligomerization and Gli3 activation (Gli3A). A membrane barrier near the base of the cilia prevents free diffusion of Smo.
Paper: Proteostasis in the Hedgehog signaling pathway. Aimin Liu. Semin Cell Dev Biol. ;93:153-163. PMC6703955, F1
Pathway figure: Outlines of Hh signaling(A) In Drosophila, Ptc keeps Smo inactive, partly by promoting its internalization and degradation
